Reactions recorded in BMDB (Bos taurus)

PIP2 + Water => DG + IP3; enzyme: 1-phosphatidylinositol 4,5-bisphosphate phosphodiesterase beta-1
phosphatidylinositol 4,5-bisphosphate + Water => 1,2-Diacyl-sn-glycerol + Inositol 1,4,5-trisphosphate; enzyme: 1-phosphatidylinositol 4,5-bisphosphate phosphodiesterase beta-1
PIP2 + Water => DG + IP3; enzyme: 1-phosphatidylinositol 4,5-bisphosphate phosphodiesterase gamma-1
GTPase HRas with GTP + Phosphatidylinositol-4,5-bisphosphate 3-kinase catalytic subunit alpha isoform => GTPase HRas with GTP + Phosphatidylinositol-4,5-bisphosphate 3-kinase catalytic subunit alpha isoform; enzyme: phosphatidylinositol 4,5-bisphosphate 3-kinase catalytic subunit alpha isoform
PIP2 => PIP3; enzyme: phosphatidylinositol 4,5-bisphosphate 3-kinase catalytic subunit alpha isoform
PIP2 => IP3; enzyme: phosphatidylinositol 4,5-bisphosphate 3-kinase catalytic subunit alpha isoform
L-Serine + Adenosine triphosphate + L-Seryl-tRNA => Adenosine monophosphate + L-Seryl-tRNA(Ser) + Pyrophosphate; enzyme: serine--trna ligase, cytoplasmic
L-Serine + Adenosine triphosphate + L-Seryl-tRNA => Adenosine monophosphate + L-Seryl-tRNA(Ser) + Pyrophosphate; enzyme: serine--trna ligase, mitochondrial
Adenosine triphosphate + L-Lysine + tRNA(Lys) => Adenosine monophosphate + Pyrophosphate + L-Lysyl-tRNA(Lys); enzyme: lysine--trna ligase
1,2-Diacyl-sn-glycerol 3-phosphate + Water => Hydrogen phosphate + 1,2-Diacyl-sn-glycerol; enzyme: lipin 1
1,2-Diacyl-sn-glycerol + Long-chain fatty acyl-CoA => Coenzyme A + Triglyceride; enzyme: diacylglycerol o-acyltransferase 1
DG(14:0/14:0/0:0) + Palmityl-CoA => TG(14:0/14:0/16:0) + Coenzyme A; enzyme: diacylglycerol o-acyltransferase 1
DG(14:0/14:0/0:0) + Stearoyl-CoA => TG(14:0/14:0/18:0) + Coenzyme A; enzyme: diacylglycerol o-acyltransferase 1
DG(14:0/14:0/0:0) + Oleoyl-CoA => TG(14:0/14:0/18:1(9Z)) + Coenzyme A; enzyme: diacylglycerol o-acyltransferase 1
DG(14:0/14:0/0:0) + Gamma-linolenoyl-CoA => TG(14:0/14:0/18:3(6Z,9Z,12Z)) + Coenzyme A; enzyme: diacylglycerol o-acyltransferase 1
DG(14:0/14:0/0:0) + Eicosanoyl-CoA => TG(14:0/14:0/20:0) + Coenzyme A; enzyme: diacylglycerol o-acyltransferase 1
DG(14:0/14:0/0:0) + Gondoyl-CoA => TG(14:0/14:0/20:1(11Z)) + Coenzyme A; enzyme: diacylglycerol o-acyltransferase 1
DG(14:0/14:0/0:0) + 5Z,8Z,11Z,14Z-eicosatetraenonyl-CoA => TG(14:0/14:0/20:4(5Z,8Z,11Z,14Z)) + Coenzyme A; enzyme: diacylglycerol o-acyltransferase 1
DG(14:0/14:0/0:0) + Docosanoyl-CoA => TG(14:0/14:0/22:0) + Coenzyme A; enzyme: diacylglycerol o-acyltransferase 1
DG(14:0/14:0/0:0) + Erucoyl-CoA => TG(14:0/14:0/22:1(13Z)) + Coenzyme A; enzyme: diacylglycerol o-acyltransferase 1
DG(14:0/14:0/0:0) + Clupanodonyl CoA => TG(14:0/14:0/22:5(7Z,10Z,13Z,16Z,19Z)) + Coenzyme A; enzyme: diacylglycerol o-acyltransferase 1
DG(14:0/14:0/0:0) + Tetracosanoyl-CoA => TG(14:0/14:0/24:0) + Coenzyme A; enzyme: diacylglycerol o-acyltransferase 1
DG(14:0/14:1(9Z)/0:0) + Palmitoleyl CoA => TG(14:0/14:1(9Z)/16:1(9Z))[iso6] + Coenzyme A; enzyme: diacylglycerol o-acyltransferase 1
DG(14:0/14:1(9Z)/0:0) + Stearoyl-CoA => TG(14:0/14:1(9Z)/18:0) + Coenzyme A; enzyme: diacylglycerol o-acyltransferase 1
DG(14:0/14:1(9Z)/0:0) + Oleoyl-CoA => TG(14:0/14:1(9Z)/18:1(9Z))[iso6] + Coenzyme A; enzyme: diacylglycerol o-acyltransferase 1
DG(14:0/14:1(9Z)/0:0) + Gamma-linolenoyl-CoA => TG(14:0/14:1(9Z)/18:3(6Z,9Z,12Z)) + Coenzyme A; enzyme: diacylglycerol o-acyltransferase 1
DG(14:0/14:1(9Z)/0:0) + Eicosanoyl-CoA => TG(14:0/14:1(9Z)/20:0) + Coenzyme A; enzyme: diacylglycerol o-acyltransferase 1
DG(14:0/14:1(9Z)/0:0) + Gondoyl-CoA => TG(14:0/14:1(9Z)/20:1(11Z))[iso6] + Coenzyme A; enzyme: diacylglycerol o-acyltransferase 1
DG(14:0/14:1(9Z)/0:0) + 5Z,8Z,11Z,14Z-eicosatetraenonyl-CoA => TG(14:0/14:1(9Z)/20:4(5Z,8Z,11Z,14Z)) + Coenzyme A; enzyme: diacylglycerol o-acyltransferase 1
DG(14:0/14:1(9Z)/0:0) + Docosanoyl-CoA => TG(14:0/14:1(9Z)/22:0)[iso6] + Coenzyme A; enzyme: diacylglycerol o-acyltransferase 1
DG(14:0/14:1(9Z)/0:0) + Erucoyl-CoA => TG(14:0/14:1(9Z)/22:1(13Z)) + Coenzyme A; enzyme: diacylglycerol o-acyltransferase 1
DG(14:0/14:1(9Z)/0:0) + Clupanodonyl CoA => TG(14:0/14:1(9Z)/22:5(7Z,10Z,13Z,16Z,19Z)) + Coenzyme A; enzyme: diacylglycerol o-acyltransferase 1
DG(14:0/14:1(9Z)/0:0) + Tetracosanoyl-CoA => TG(14:0/14:1(9Z)/24:0) + Coenzyme A; enzyme: diacylglycerol o-acyltransferase 1
DG(14:0/15:0/0:0) + Palmityl-CoA => TG(14:0/15:0/16:0) + Coenzyme A; enzyme: diacylglycerol o-acyltransferase 1
DG(14:0/15:0/0:0) + Palmitoleyl CoA => TG(14:0/15:0/16:1(9Z)) + Coenzyme A; enzyme: diacylglycerol o-acyltransferase 1
DG(14:0/15:0/0:0) + Stearoyl-CoA => TG(14:0/15:0/18:0) + Coenzyme A; enzyme: diacylglycerol o-acyltransferase 1
DG(14:0/15:0/0:0) + Oleoyl-CoA => TG(14:0/15:0/18:1(9Z)) + Coenzyme A; enzyme: diacylglycerol o-acyltransferase 1
DG(14:0/15:0/0:0) + Gamma-linolenoyl-CoA => TG(14:0/15:0/18:3(6Z,9Z,12Z)) + Coenzyme A; enzyme: diacylglycerol o-acyltransferase 1
DG(14:0/15:0/0:0) + Eicosanoyl-CoA => TG(14:0/15:0/20:0) + Coenzyme A; enzyme: diacylglycerol o-acyltransferase 1
DG(14:0/15:0/0:0) + Gondoyl-CoA => TG(14:0/15:0/20:1(11Z))[iso6] + Coenzyme A; enzyme: diacylglycerol o-acyltransferase 1
DG(14:0/15:0/0:0) + 5Z,8Z,11Z,14Z-eicosatetraenonyl-CoA => TG(14:0/15:0/20:4(5Z,8Z,11Z,14Z)) + Coenzyme A; enzyme: diacylglycerol o-acyltransferase 1
DG(14:0/15:0/0:0) + Docosanoyl-CoA => TG(14:0/15:0/22:0) + Coenzyme A; enzyme: diacylglycerol o-acyltransferase 1
DG(14:0/15:0/0:0) + Erucoyl-CoA => TG(14:0/15:0/22:1(13Z)) + Coenzyme A; enzyme: diacylglycerol o-acyltransferase 1
DG(14:0/15:0/0:0) + Clupanodonyl CoA => TG(14:0/15:0/22:5(7Z,10Z,13Z,16Z,19Z)) [iso6] + Coenzyme A; enzyme: diacylglycerol o-acyltransferase 1
DG(14:0/15:0/0:0) + Tetracosanoyl-CoA => TG(14:0/15:0/24:0) + Coenzyme A; enzyme: diacylglycerol o-acyltransferase 1
DG(14:0/16:0/0:0) + Palmityl-CoA => TG(14:0/16:0/16:0) + Coenzyme A; enzyme: diacylglycerol o-acyltransferase 1
DG(14:0/16:0/0:0) + Palmitoleyl CoA => TG(14:0/16:0/16:1(9Z)) + Coenzyme A; enzyme: diacylglycerol o-acyltransferase 1
DG(14:0/16:0/0:0) + Stearoyl-CoA => TG(14:0/16:0/18:0) + Coenzyme A; enzyme: diacylglycerol o-acyltransferase 1
DG(14:0/16:0/0:0) + Oleoyl-CoA => TG(14:0/16:0/18:1(9Z)) + Coenzyme A; enzyme: diacylglycerol o-acyltransferase 1
DG(14:0/16:0/0:0) + Gamma-linolenoyl-CoA => TG(14:0/16:0/18:3(6Z,9Z,12Z))[iso6] + Coenzyme A; enzyme: diacylglycerol o-acyltransferase 1
DG(14:0/16:0/0:0) + Eicosanoyl-CoA => TG(14:0/16:0/20:0) + Coenzyme A; enzyme: diacylglycerol o-acyltransferase 1
DG(14:0/16:0/0:0) + Gondoyl-CoA => TG(14:0/16:0/20:1(11Z))[iso6] + Coenzyme A; enzyme: diacylglycerol o-acyltransferase 1
DG(14:0/16:0/0:0) + 5Z,8Z,11Z,14Z-eicosatetraenonyl-CoA => TG(14:0/16:0/20:4(5Z,8Z,11Z,14Z))[iso6] + Coenzyme A; enzyme: diacylglycerol o-acyltransferase 1
DG(14:0/16:0/0:0) + Docosanoyl-CoA => TG(14:0/16:0/22:0) + Coenzyme A; enzyme: diacylglycerol o-acyltransferase 1
DG(14:0/16:0/0:0) + Erucoyl-CoA => TG(14:0/16:0/22:1(13Z)) + Coenzyme A; enzyme: diacylglycerol o-acyltransferase 1
DG(14:0/16:0/0:0) + Clupanodonyl CoA => TG(14:0/16:0/22:5(7Z,10Z,13Z,16Z,19Z))[iso6] + Coenzyme A; enzyme: diacylglycerol o-acyltransferase 1
DG(14:0/16:0/0:0) + Tetracosanoyl-CoA => TG(14:0/16:0/24:0) + Coenzyme A; enzyme: diacylglycerol o-acyltransferase 1
DG(14:0/16:1(9Z)/0:0) + Palmitoleyl CoA => TG(14:0/16:1(9Z)/16:1(9Z))[iso3] + Coenzyme A; enzyme: diacylglycerol o-acyltransferase 1
DG(14:0/16:1(9Z)/0:0) + Stearoyl-CoA => TG(14:0/16:1(9Z)/18:0) + Coenzyme A; enzyme: diacylglycerol o-acyltransferase 1
DG(14:0/16:1(9Z)/0:0) + Gamma-linolenoyl-CoA => TG(14:0/16:1(9Z)/18:3(6Z,9Z,12Z)) + Coenzyme A; enzyme: diacylglycerol o-acyltransferase 1